toluene degradation V (aerobic) (via toluene-cis-diol)

10 reactions in ModelSEED biochemistry, ordered through shared intermediates.

1. acetaldehyde:NAD+ oxidoreductase (CoA-acetylating) (rxn00171): NAD + CoA + Acetaldehyde <=> NADH + Acetyl-CoA + H+. EC 1.2.1.10; dG'0 -4.9 +/- 0.6 kcal/mol (openTECR)
2. 4-hydroxy-2-oxopentanoate pyruvate-lyase (acetaldehyde-forming) (rxn00540): Pyruvate + Acetaldehyde <=> 4-Hydroxy-2-oxovalerate. EC 4.1.3.39; dG'0 -2.4 +/- 0.5 kcal/mol (eQuilibrator)
3. unnamed reaction (rxn46208): 4-Hydroxy-2-oxovalerate <=> H2O + (2Z)-2-hydroxypenta-2,4-dienoate. dG'0 5.1 +/- 0.5 kcal/mol (eQuilibrator)
4. toluene,NADH:oxygen oxidoreductase (1,2-hydroxylating) (rxn02539): NADH + O2 + H+ + Toluol => NAD + Toluene-cis-dihydrodiol. EC 1.14.12.11
5. Toluene-cis-1,2-dihydrodiol:NAD+ oxidoreductase (rxn02860): NAD + Toluene-cis-dihydrodiol => NADH + H+ + 3-Methylcatechol. EC 1.3.1.19
6. 3-Methylcatechol:oxygen 2,3-oxidoreductase(decyclizing) (rxn02861): O2 + 3-Methylcatechol => H+ + 2-Hydroxy-6-oxo-hept-2,4-dienoate. EC 1.13.11.2
7. 2-hydroxy-6-oxohepta-2,4-dienoate hydrolase (rxn17395): H2O + 2-Hydroxy-6-oxo-hept-2,4-dienoate => Acetate + H+ + 2-keto-4-pentenoate. EC 3.7.1.-; dG'0 -18.5 +/- 0.5 kcal/mol (eQuilibrator)
8. 2-keto-4-pentenoate (vinylpyruvate)hydratase (rxn17400): H2O + 2-keto-4-pentenoate <=> 4-Hydroxy-2-oxovalerate. EC 4.2.1.80; dG'0 -0.6 +/- 0.4 kcal/mol (eQuilibrator)
9. Methylcatechol 2,3-dioxygenase (rxn42937): O2 + 3-Methylcatechol => H+ + 2-hydroxy-5-methyl-6-oxohexa-2,4-dienoate
10. unnamed reaction (rxn45338): H2O + 2-hydroxy-5-methyl-6-oxohexa-2,4-dienoate => Acetate + H+ + (2Z)-2-hydroxypenta-2,4-dienoate. dG'0 -14.7 +/- 0.7 kcal/mol (eQuilibrator)

Classes: Toluene Degradation; Aromatic Compound Degradation; Degradation/Utilization/Assimilation

Contained in: superpathway of aerobic toluene degradation; superpathway of aromatic compound degradation via 2-hydroxypentadienoate

Contains: 2-hydroxypenta-2,4-dienoate degradation; toluene degradation to 2-hydroxypentadienoate (via toluene-cis-diol)